EC 3.4.23.5: cathepsin D (BRENDA) (part 6 of 7)
Reaction: Specificity similar to, but narrower than, that of pepsin A. Does not cleave the Gln4-His bond in B chain of insulin

Xiao, R.; Zhang, Z.; Wang, H.; Han, Y.; Gou, M.; Li, B.; Duan, D.; Wang, J.; Liu, X.; Li, Q. Identification and characterization of a cathepsin D homologue from lampreys (Lampetra japonica) (2015), Dev. Comp. Immunol., 49, 149-156.
Organisms: Lethenteron camtschaticum
Protein: A0A0A7HF39 (Japanese lamprey)
Substrates and products: Fibrinogen + H2O -> ? (the Aalpha and Bbeta chains of fibrinogen are digested completely, and the gamma chain is degraded partly); Hemoglobin + H2O -> ?; serum albumin + H2O -> ?
Function: physiological function (cathepsin D plays key roles in immune response to exogenous pathogens and also acts as a digestive enzyme during the adaptation to a blood-feeding lifestyle)
Expression: up-regulated (cathepsin D expression in the buccal gland is increased 6.5-8.5fold after challenge with Escherichia coli or Staphylococcus aureus)
Localisation: lysosome
Source tissue: buccal gland (highest expression); gill; heart; immune system; intestine; kidney; liver
Subunits: x * 42772, calculated from amino acid sequence
Molecular weight: 42772 Da (x * 42772, calculated from amino acid sequence)
pI: 6.2 (calculated from amino acid sequence)
Cloning: expressed in HEK-293 cells
Purification: ANTI-FLAG M2 affinity resin column chromatography, and gel filtration
Names used: CatD

Pereira, H.; Azevedo, F.; Rego, A.; Sousa, M.J.; Chaves, S.R.; Corte-Real, M. The protective role of yeast cathepsin D in acetic acid-induced apoptosis depends on ANT (Aac2p) but not on the voltage-dependent channel (Por1p) (2013), FEBS Lett., 587, 200-205.
Organisms: Saccharomyces cerevisiae, Saccharomyces cerevisiae W303-1A
Function: physiological function (the enzyme translocates from the vacuole to the cytosol during acetic acid-induced apoptosis and is required for efficient mitochondrial degradation and for increased cell survival in response to this acid. The protective role of the enzyme in acetic acid-induced apoptosis depends on its catalytic activity and is independent of the yeast voltage-dependent anion channel Por1p but dependent on AAC proteins, the yeast adenine nucleotide translocator) [Saccharomyces cerevisiae]
Localisation: cytosol [Saccharomyces cerevisiae]; vacuole [Saccharomyces cerevisiae]
Names used: CatD [Saccharomyces cerevisiae]; Pep4p [Saccharomyces cerevisiae]

Dong, Z.D.; Zhang, J.; Ji, X.S.; Zhou, F.N.; Fu, Y.; Chen, W.; Zeng, Y.Q.; Li, T.M.; Wang, H. Molecular cloning, characterization and expression of cathepsin D from grass carp (Ctenopharyngodon idella) (2012), Fish Shellfish Immunol., 33, 1207-1214.
Organisms: Ctenopharyngodon idella
Protein: K0G3E2
Function: physiological function (cathepsin D plays an important role in the innate immune response of grass carp)
Expression: up-regulated (cathepsin D expression shows an upward trend during embryonic development)
Localisation: lysosome
Source tissue: bladder; brain; eye; fin (lowest expression); gill; gonad (highest expression); head kidney; heart; intestine; liver (second highest expression); muscle; spleen
Post-translational modification: glycoprotein (the enzyme has one N-glycosylation site located at Asn131)
Subunits: x * 36412, mature cathepsin D, calculated from amino acid sequence; x * 43106, pre-pro-cathepsin D, calculated from amino acid sequence
Molecular weight: 36412 Da (x * 36412, mature cathepsin D, calculated from amino acid sequence); 43106 Da (x * 43106, pre-pro-cathepsin D, calculated from amino acid sequence)
pI: 5.1 (mature cathepsin D, calculated from amino acid sequence); 5.7 (pre-pro-cathepsin D, calculated from amino acid sequence)
Names used: CatD

Follo, C.; Ozzano, M.; Montalenti, C.; Ekkapongpisit, M.; Isidoro, C. Similarities and differences in the biogenesis, processing and lysosomal targeting between zebrafish and human pro-Cathepsin D: functional implications (2013), Int. J. Biochem. Cell Biol., 45, 273-282.
Organisms: Danio rerio, Homo sapiens
Protein: Q8JH28 [Danio rerio]; CTSD (P07339) [Homo sapiens]
Localisation: lysosome [Homo sapiens, Danio rerio]
Source tissue: larva [Danio rerio]; liver [Homo sapiens]
Post-translational modification: glycoprotein [Homo sapiens, Danio rerio]
Subunits: x * 41000, mature enzyme, SDS-PAGE [Danio rerio]; x * 46000, mono-glycosylated precursor, SDS-PAGE [Danio rerio]
Molecular weight: 41000 Da (x * 41000, mature enzyme, SDS-PAGE) [Danio rerio]; 46000 Da (x * 46000, mono-glycosylated precursor, SDS-PAGE) [Danio rerio]
pI: 5.4 (isoelectric focusing) [Danio rerio]
Cloning: expressed in SH-SY5Y cells and PAC-2 cells [Homo sapiens, Danio rerio]
Purification: pepstatin-A affinity chromatography [Homo sapiens, Danio rerio]
Names used: pro-cathepsin [Homo sapiens, Danio rerio]; pro-CD [Homo sapiens, Danio rerio]

Conus, S.; Pop, C.; Snipas, S.J.; Salvesen, G.S.; Simon, H.U. Cathepsin D primes caspase-8 activation by multiple intra-chain proteolysis (2012), J. Biol. Chem., 287, 21142-21151.
Organisms: Homo sapiens
Natural substrates and products: pro-caspase-8 + H2O -> caspase-8 + ? (the generation of an active caspase-8 requires both cathepsin D-mediated proteolysis and homodimerization of caspase-8)
Substrates and products: (7-methoxycoumarin-4-yl)acetyl-Pro-Leu-Gly-Leu-N-3-(2,4-dinitrophenyl)-L-2,3-diaminopropionyl-Ala-Arg-NH2 + H2O -> ?; N-acetyl-IETD-7-amido-4-trifluoromethylcoumarin cannot be cleaved by cathepsin D
Inhibitors (-): pepstatin A
Function: physiological function (cathepsin D-induced caspase-8 activation represents a general mechanism to induce apoptosis in the absence of death receptor activation in a variety of immune and nonimmune cells)
Localisation: lysosome
pH optimum: 3.5 (optimum pH for pro-cathepsin-8 cleavage)

Sun, H.; Lou, X.; Shan, Q.; Zhang, J.; Zhu, X.; Zhang, J.; Wang, Y.; Xie, Y.; Xu, N.; Liu, S. Proteolytic characteristics of cathepsin D related to the recognition and cleavage of its target proteins (2013), PLoS ONE, 8, e65733.
Organisms: Homo sapiens
Substrates and products: Bovine serum albumin + H2O -> ? (highest cleavage activity for bovine serum albumin at pH 3.5); human apo-transferrin + H2O -> ?; human serum albumin + H2O -> ?; does not cleave ovalbumin; porcine hemoglobin + H2O -> ?; porcine serum albumin + H2O -> ?
Inhibitors (-): pepstatin A
Source tissue: A549-CR cell

Zheng, Y.; Chen, H.; Lai, W.; Xu, Q.; Liu, C.; Wu, L.; Maibach, H.I. Cathepsin D repairing role in photodamaged skin barrier (2015), Skin Pharmacol. Physiol., 28, 97-102.
Organisms: Homo sapiens
Function: physiological function (cathepsin D plays an important part in maintaining a normal skin barrier and is an important protein in chronic UV-damaged skin and skin barrier)
Expression: down-regulated (cathepsin D decreases in chronic photodamaged skin)
Source tissue: epidermis; skin; stratum corneum
Subunits: x * 30000, SDS-PAGE
Molecular weight: 30000 Da (x * 30000, SDS-PAGE)
Application: medicine (application of cathepsin D gel can increase the stratum corneum cathepsin D content and repair the epidermal barrier in chronic photodamaged skin)

Zeleznik, T.Z.; Kadin, A.; Turk, V.; Dolenc, I. Aspartic cathepsin D degrades the cytosolic cysteine cathepsin inhibitor stefin B in the cells (2015), Biochem. Biophys. Res. Commun., 465, 213-217 .
Organisms: Rattus norvegicus
Natural substrates and products: stefin B + H2O -> ?
Substrates and products: Z-Phe-Arg-7-amido-4-methylcoumarin + H2O -> ?
Inhibitors (-): pepstatin A
Function: physiological function (the presence of cathepsin D in the cytosol affects the inhibitory potency of stefin B, thus preventing the regulation of cysteine cathepsin activities in various biological processes)
Expression: the enzyme expression is not influenced by the lysosomotropic agent Leu-Leu-OMe
Localisation: cytosol; lysosome
Source tissue: FRTL-5 cell
Names used: CatD

Butler, V.J.; Cortopassi, W.A.; Gururaj, S.; Wang, A.L.; Pierce, O.M.; Jacobson, M.P.; Kao, A.W. Multi-granulin domain peptides bind to pro-cathepsin D and stimulate its enzymatic activity more effectively than progranulin in vitro (2019), Biochemistry, 58, 2670-2674 .
Organisms: Homo sapiens
Substrates and products: MOCAc-Lys-Arg-Gly-Leu-Tyr-Phe-Ile-Thr-His-Lys(Dnp) + H2O -> ?; the enzyme does not cleave ovalbumin
Activators (+): multi-granulin domain peptide; progranulin
Subunits: x * 50000, SDS-PAGE
Names used: matCTSD (mature, enzymatically active form); proCTSD (inactive precursor)

Lim, A.; Doyle, B.L.; Kelly, G.M.; Reed-Bogan, A.M.; Breen, L.H.; Shamlou, P.A.; Lambooy, P.K. Characterization of a cathepsin D protease from CHO cell-free medium and mitigation of its impact on the stability of a recombinant therapeutic protein (2018), Biotechnol. Prog., 34, 120-129 .
Organisms: Cricetulus griseus
Inhibitors (-): pepstatin A
Source tissue: CHO cell
pH range: 3-7
Thermal stability: 45-55 °C (the protease begins to thermally unfold above 45°C, with a melting temperature of 53°C. The enzyme is inactivated at 55°C)

Ning, M.; Yuan, M.; Liu, M.; Gao, Q.; Wei, P.; Gu, W.; Wang, W.; Meng, Q. Characterization of cathepsin D from Eriocheir sinensis involved in Spiroplasma eriocheiris infection (2018), Dev. Comp. Immunol., 86, 1-8 .
Organisms: Eriocheir sinensis
Protein: Chinese mitten crab
Natural substrates and products: insulin beta-chain + H2O -> ?
Function: physiological function (the enzyme plays an important immune role in Eriocheir sinensis to Spiroplasma eriocheiris challenge)
Expression: up-regulated (after challenge with Spiroplasma eriocheiris, the expression is significantly up-regulated from day 1 to 9)
Localisation: cytoplasm
Source tissue: eye (highest expression); gill (weak expression); heart (weak expression); hemocyte (high expression); intestine (high expression); muscle (weak expression); nerve (high expression)
Post-translational modification: glycoprotein (the enzyme has two N-glycosylation sites)
Cloning: expressed in Drosophila S2 cells
Names used: CatD

Vangala, G.; Imhoff, F.M.; Squires, C.M.L.; Cridge, A.G.; Baird, S.K. Mesenchymal stem cell homing towards cancer cells is increased by enzyme activity of cathepsin D (2019), Exp. Cell Res., 383, 111494 .
Organisms: Homo sapiens
Inhibitors (-): pepstatin A
Function: physiological function (mesenchymal stem cell homing towards cancer cells is increased by enzyme activity of cathepsin D)
Expression: up-regulated (expression in mesenchymal stem cells is increased following co-culture with breast and colon cancer cells)
Subunits: x * 52000, SDS-PAGE
Names used: CatD

Monickaraj, F.; McGuire, P.; Das, A. Cathepsin D plays a role in endothelial-pericyte interactions during alteration of the blood-retinal barrier in diabetic retinopathy (2018), FASEB J., 32, 2539-2548 .
Organisms: Homo sapiens
Function: physiological function (the enzyme plays a role in endothelial-pericyte interactions during alteration of the blood-retinal barrier in diabetic retinopathy)
Names used: pro-CD (proenzyme)

Yu, C.; Cha, Y.; Wu, F.; Xu, X.; Qin, L.; Du, M. Molecular cloning and functional characterization of cathepsin D from sea cucumber Apostichopus japonicus (2017), Fish Shellfish Immunol., 70, 553-559 .
Organisms: Apostichopus japonicus
Protein: F6LVS9 (sea cucumber)
Natural substrates and products: sea cucumber muscle tissue + H2O -> ?
Inhibitors (-): pepstatin A
Function: physiological function (the enzyme contributes to sea cucumber muscle autolysis)
Expression: up-regulated (enzyme expression levels are significantly increased in autolytic tissues)
Localisation: lysosome
Source tissue: body wall (lowest expression); intestine (highest expression); muscle
Subunits: x * 68000, SDS-PAGE
Cloning: expressed in Escherichia coli BL21(DE3) cells
Purification: glutathione Sepharose column chromatography
Names used: CTSD

Kang, T.; Jin, R.; Zhang, Y.; Wan, H.; Lee, K.S.; Jin, B.R.; Li, J. Functional characterization of the aspartic proteinase cathepsin D in the beet armyworm (Spodoptera exigua) (2017), Gene, 617, 1-7 .
Organisms: Spodoptera exigua
Protein: A0A1V0QH26 (beet armyworm)
Substrates and products: Hemoglobin + H2O -> ?
Function: physiological function (the enzyme functions during metamorphosis)
Localisation: lysosome
Source tissue: fat body; midgut
Subunits: x * 42000, SDS-PAGE
pH optimum: 3
pH range: 2-5 (about 20% activity at pH 2.0, 100% activity at pH 3.0, about 80% activity at pH 4.0, no activity at pH 5.0)
Cloning: expressed in Sf9 insect cells
Names used: CatD

Rodriguez-Siordia, I.; Rojo-Arreola, L.; Navarrete Del Toro, M.L.A.; Garcia-Carreno, F. American lobster Cathepsin D, an aspartic peptidase resistant to proteolysis and active in organic solvents, non-ionic detergents and salts (2018), Int. J. Biol. Macromol., 107, 1501-1509 .
Organisms: Homarus americanus
Substrates and products: ((7-methoxycoumarin-4-yl)acetyl)-Gly-Lys-Pro-Ile-Leu-Phe-Phe-Arg-Leu-Lys-(2,4-dinitrophenyl)-D-Arg-amide + H2O -> (not stated)
Activators (+): ethanol in 10% (v/v) ethanol, the enzyme significantly increases its activity by 50%; Isopropanol the presence of 15% (v/v) isopropanol generates a significant increase of 80% on enzyme activity; methanol exposure of the enzyme to 5-15% (v/v) methanol produces 50% increase in enzyme activity
Inhibitors (-): DMSO in the presence of 10% (v/v) DMSO a significant decrease in activity to 40% is observed. In 25% (v/v) DMSO the enzyme maintains 20% of the activity. Activity is completely lost when the enzyme is exposed to DMSO at concentration above 35% (v/v); ethanol at 25 and 35% (v/v) ethanol, enzyme activity decreases to 60 and 40%, respectively. In 50% ethanol, the enzyme completely loses its activity; Isopropanol at 25% (v/v) isopropanol, the enzyme activity drops to 50%, enzyme activity is completely lost at 35% (v/v); methanol the enzyme loses activity in the presence of more than 35% (v/v) methanol; NaCl purified enzyme retains more than 50% of proteolytic activity in final concentration of 1 M NaCl and 20% in 1.5 M NaCl; Triton X-100 60% residual activity at 0.001-0.01% (v/v) Triton X-100, below 20% residual activity at 0.0005% or 0.05-0.1% (v/v) Triton X-100
Source tissue: gastric juice
Subunits: x * 28000, SDS-PAGE
Stability: the non-ionic detergents Tween-20 and Triton X-100 stabilize the enzyme activity. The enzyme is active until 2.5 M urea and is resistant to proteolysis by papain and renin. Glycerol (2.5-30% (v/v)) shows no stabilization effect on the activity of the enzyme. In 25% (v/v) methanol, the enzyme retains 100% of the activity
Storage: 25°C, purified and concentrated enzyme (0.005 mg/ml) at pH 4.5, 7 days, no loss of activity; 25°C, purified and low-concentrated enzyme (0.00005 mg/ml) at pH 4.5, 8 h, complete loss of activity
Purification: pepstatin A-agarose column chromatography, NAP-5 Sephadex G25 gel filtration, and UNO Q1 column chromatography
Names used: cathepsin D1; CD1
Organism: American lobster

Liu, J.; Yang, L.; Tian, H.; Ma, Q. Cathepsin D is involved in the oxygen and glucose deprivation/reperfusion-induced apoptosis of astrocytes (2016), Int. J. Mol. Med., 38, 1257-1263 .
Organisms: Mus musculus
Function: malfunction (enzyme suppression has an inhibitory effect on cell apoptosis and the expression of proapoptotic proteins); physiological function (the enzyme is involved in the oxygen and glucose deprivation/reperfusion-induced apoptosis of astrocytes. Enzyme overexpression enhances cell apoptosis and the levels of apoptogenic proteins, including Bax and caspase-3)
Expression: up-regulated (the enzyme expression is significantly upregulated in response to oxygen-glucose deprivation/reperfusion exposure)
Localisation: cytosol
Source tissue: astrocyte
Names used: Cat D

Aghdassi, A.A.; John, D.S.; Sendler, M.; Weiss, F.U.; Reinheckel, T.; Mayerle, J.; Lerch, M.M. Cathepsin D regulates cathepsin B activation and disease severity predominantly in inflammatory cells during experimental pancreatitis (2018), J. Biol. Chem., 293, 1018-1029 .
Organisms: Mus musculus
Substrates and products: cathepsin B + H2O -> activated cathepsin B + ?; the enzyme does not activate trypsinogen in vitro
Function: malfunction (enzyme deletion alters the severity of acute experimental pancreatitis); physiological function (the enzyme regulates cathepsin B activation and disease severity predominantly in inflammatory cells during experimental pancreatitis)
Source tissue: pancreatic acinar cell
Subunits: x * 30000, mature enzyme, SDS-PAGE; x * 43000, proenzyme, SDS-PAGE
Names used: CTSD

Szymczak, M. Distribution of cathepsin D activity between lysosomes and a soluble fraction of marinating brine (2016), J. Food Sci., 81, E1966-E1970 .
Organisms: Clupea harengus
Substrates and products: ((7-amido-4-methylcoumarin)acetyl)-GKPILFFRLK(Dnp)-Arg-NH2 + H2O -> ?
Inhibitors (-): pepstatin A
Localisation: lysosome; soluble
Stability: rapid freezing of the brine at -80 °C does not cause any significant changes in enzyme activity, even after 3 freeze-thaw cycles

Butler, V.J.; Cortopassi, W.A.; Argouarch, A.R.; Ivry, S.L.; Craik, C.S.; Jacobson, M.P.; Kao, A.W. Progranulin stimulates the in vitro maturation of pro-cathepsin D at acidic pH (2019), J. Mol. Biol., 431, 1038-1047 .
Organisms: Homo sapiens
Substrates and products: MOCAc-Lys-Arg-Gly-Leu-Tyr-Phe-Ile-Thr-His-Lys(Dnp) + H2O -> ?
Activators (+): progranulin (stimulates the in vitro maturation of the proenzyme at acidic pH)
Localisation: lysosome
Subunits: x * 52000, proenzyme, SDS-PAGE; x * 30000 + x * 15000, mature enzyme, SDS-PAGE
Stability: the addition of progranulin to the proenzyme at a 3:1 molar ratio causes a significant destabilizing effect on the melting temperature of the proenzyme
Cloning: expressed in HEK-293FT cells
Names used: matCTSD (mature enzyme); proCTSD (inactive precursor)

Xu, H.; Bao, K.; Tang, S.; Ai, J.; Hu, H.; Zhang, W. Cyanobacterial peptides as a prototype for the design of cathepsin D inhibitors (2017), J. Pept. Sci., 23, 701-706 .
Organisms: Homo sapiens
Inhibitors (-): (3S,4S)-4-(2-[4-[4-amino-3-(4-chlorophenyl)butanoyl]-1-[([1,1'-biphenyl]-4-yl)methyl]piperazin-2-yl]acetamido)-N-butyl-3-hydroxy-5-phenylpentanamide; (3S,4S)-N-butyl-3-hydroxy-5-phenyl-4-[2-(4-[4-[(propan-2-yl)oxy]benzoyl]-1-[(3,4,5-trimethoxyphenyl)methyl]piperazin-2-yl)acetamido]pentanamide; ethyl 6-(2-[[(2S,3S)-5-(butylamino)-3-hydroxy-5-oxo-1-phenylpentan-2-yl]carbamoyl]-4-[3-(3,4,5-trimethoxyphenyl)propanoyl]piperazin-1-yl)-6-oxohexanoate; methyl (2S)-1-[(2R,5S,8S,12S,13S)-2,13-dibenzyl-12-hydroxy-15-(3-[(methanesulfonyl)(methyl)amino]-5-[[(1R)-1-phenylethyl]carbamoyl]phenyl)-3,5-dimethyl-8-(2-methylpropyl)-4,7,10,15-tetraoxo-3,6,9,14-tetraazapentadecanan-1-oyl]pyrrolidine-2-carboxylate; not inhibited by paclitaxel; N-[(2S,3S)-5-(butylamino)-3-hydroxy-5-oxo-1-phenylpentan-2-yl]-1-[2-(2-phenylethoxy)ethyl]-4-[3-(3,4,5-trimethoxyphenyl)propanoyl]piperazine-2-carboxamide; N1-[(2S,3S)-3-hydroxy-5-([(2S)-4-methyl-1-[(2-methylpropyl)amino]-1-oxopentan-2-yl]amino)-5-oxo-1-phenylpentan-2-yl]-5-[(methanesulfonyl)(methyl)amino]-N3-[(1R)-1-phenylethyl]benzene-1,3-dicarboxamide; N1-[(2S,3S)-3-hydroxy-5-[[(2S)-1-[[(3-methoxyphenyl)methyl]amino]-4-methyl-1-oxopentan-2-yl]amino]-5-oxo-1-phenylpentan-2-yl]-5-[(methanesulfonyl)(methyl)amino]-N3-[(1R)-1-phenylethyl]benzene-1,3-dicarboxamide; N1-[(2S,3S)-5-[[(2S)-1-(cyclopropylamino)-4-methyl-1-oxopentan-2-yl]amino]-3-hydroxy-5-oxo-1-phenylpentan-2-yl]-5-[(methanesulfonyl)(methyl)amino]-N3-[(1R)-1-phenylethyl]benzene-1,3-dicarboxamide; pepstatin A; tasiamide B; TB-13
IC50: 0.00000059 mM for pepstatin A (pH and temperature not specified in the publication); 0.00000584 mM for TB-13 (pH and temperature not specified in the publication); 0.00000584 mM for methyl (2S)-1-[(2R,5S,8S,12S,13S)-2,13-dibenzyl-12-hydroxy-15-(3-[(methanesulfonyl)(methyl)amino]-5-[[(1R)-1-phenylethyl]carbamoyl]phenyl)-3,5-dimethyl-8-(2-methylpropyl)-4,7,10,15-tetraoxo-3,6,9,14-tetraazapentadecanan-1-oyl]pyrrolidine-2-carboxylate (i.e. TB-13, pH and temperature not specified in the publication); 0.000015 mM for N1-[(2S,3S)-3-hydroxy-5-([(2S)-4-methyl-1-[(2-methylpropyl)amino]-1-oxopentan-2-yl]amino)-5-oxo-1-phenylpentan-2-yl]-5-[(methanesulfonyl)(methyl)amino]-N3-[(1R)-1-phenylethyl]benzene-1,3-dicarboxamide (pH and temperature not specified in the publication); 0.000353 mM for N1-[(2S,3S)-3-hydroxy-5-[[(2S)-1-[[(3-methoxyphenyl)methyl]amino]-4-methyl-1-oxopentan-2-yl]amino]-5-oxo-1-phenylpentan-2-yl]-5-[(methanesulfonyl)(methyl)amino]-N3-[(1R)-1-phenylethyl]benzene-1,3-dicarboxamide (pH and temperature not specified in the publication); 0.000884 mM for N1-[(2S,3S)-5-[[(2S)-1-(cyclopropylamino)-4-methyl-1-oxopentan-2-yl]amino]-3-hydroxy-5-oxo-1-phenylpentan-2-yl]-5-[(methanesulfonyl)(methyl)amino]-N3-[(1R)-1-phenylethyl]benzene-1,3-dicarboxamide (pH and temperature not specified in the publication)
Source tissue: HCT-116 cell; HeLa cell
Names used: Cath D

Li, Z.; Bao, K.; Xu, H.; Wu, P.; Li, W.; Liu, J.; Zhang, W. Design, synthesis, and bioactivities of tasiamide B derivatives as cathepsin D inhibitors (2019), J. Pept. Sci., 25, e3154 .
Organisms: Homo sapiens
Inhibitors (-): (5S,8S,11S,12S,16S)-8-(3-amino-3-oxopropyl)-11-benzyl-12-hydroxy-7-methyl-16-(2-methylpropyl)-3,6,9,14-tetraoxo-1-phenyl-5-(propan-2-yl)-2-oxa-4,7,10,15-tetraazaheptadecan-17-oic acid; (5S,8S,11S,12S,16S,19S)-8-(3-amino-3-oxopropyl)-11-benzyl-12-hydroxy-7,19-dimethyl-16-(2-methylpropyl)-3,6,9,14,17-pentaoxo-1-phenyl-5-(propan-2-yl)-2-oxa-4,7,10,15,18-pentaazaicosan-20-oic acid; (5S,8S,11S,12S,16S,19S,22R)-8-(3-amino-3-oxopropyl)-11,22-dibenzyl-12-hydroxy-7,19,21-trimethyl-16-(2-methylpropyl)-3,6,9,14,17,20-hexaoxo-1-phenyl-5-(propan-2-yl)-2-oxa-4,7,10,15,18,21-hexaazatricosan-23-oic acid; (6S,9S,12S,13S,17S)-9-(3-amino-3-oxopropyl)-12-benzyl-13-hydroxy-2,2,8-trimethyl-17-(2-methylpropyl)-4,7,10,15-tetraoxo-6-(propan-2-yl)-3-oxa-5,8,11,16-tetraazaoctadecan-18-oic acid; (6S,9S,12S,13S,17S,20S)-9-(3-amino-3-oxopropyl)-12-benzyl-13-hydroxy-2,2,8,20-tetramethyl-17-(2-methylpropyl)-4,7,10,15,18-pentaoxo-6-(propan-2-yl)-3-oxa-5,8,11,16,19-pentaazahenicosan-21-oic acid; (6S,9S,12S,13S,17S,20S,23R)-9-(3-amino-3-oxopropyl)-12,23-dibenzyl-13-hydroxy-2,2,8,20,22-pentamethyl-17-(2-methylpropyl)-4,7,10,15,18,21-hexaoxo-6-(propan-2-yl)-3-oxa-5,8,11,16,19,22-hexaazatetracosan-24-oic acid; 4-([N-[(benzyloxy)carbonyl]-L-valyl-N2-methyl-L-glutaminyl]amino)-2,4,5-trideoxy-5-phenyl-L-threo-pentonic acid; methyl (5S,8S,11S,12S,16S)-8-(3-amino-3-oxopropyl)-11-benzyl-12-hydroxy-7-methyl-16-(2-methylpropyl)-3,6,9,14-tetraoxo-1-phenyl-5-(propan-2-yl)-2-oxa-4,7,10,15-tetraazaheptadecan-17-oate; methyl (5S,8S,11S,12S,16S,19S)-8-(3-amino-3-oxopropyl)-11-benzyl-12-hydroxy-7,19-dimethyl-16-(2-methylpropyl)-3,6,9,14,17-pentaoxo-1-phenyl-5-(propan-2-yl)-2-oxa-4,7,10,15,18-pentaazaicosan-20-oate; methyl (5S,8S,11S,12S,16S,19S,22R)-8-(3-amino-3-oxopropyl)-11,22-dibenzyl-12-hydroxy-7,19,21-trimethyl-16-(2-methylpropyl)-3,6,9,14,17,20-hexaoxo-1-phenyl-5-(propan-2-yl)-2-oxa-4,7,10,15,18,21-hexaazatricosan-23-oate; methyl (6S,9S,12S,13S,17S)-9-(3-amino-3-oxopropyl)-12-benzyl-13-hydroxy-2,2,8-trimethyl-17-(2-methylpropyl)-4,7,10,15-tetraoxo-6-(propan-2-yl)-3-oxa-5,8,11,16-tetraazaoctadecan-18-oate; methyl (6S,9S,12S,13S,17S,20S)-9-(3-amino-3-oxopropyl)-12-benzyl-13-hydroxy-2,2,8,20-tetramethyl-17-(2-methylpropyl)-4,7,10,15,18-pentaoxo-6-(propan-2-yl)-3-oxa-5,8,11,16,19-pentaazahenicosan-21-oate; methyl (6S,9S,12S,13S,17S,20S,23R)-9-(3-amino-3-oxopropyl)-12,23-dibenzyl-13-hydroxy-2,2,8,20,22-pentamethyl-17-(2-methylpropyl)-4,7,10,15,18,21-hexaoxo-6-(propan-2-yl)-3-oxa-5,8,11,16,19,22-hexaazatetracosan-24-oate; pepstatin A; tasiamide B; TB-11; Tb-9
IC50: 0.0000000783 mM for Tb-9 (at pH 3.5 and 25°C); 0.000000126 mM for TB-11 (at pH 3.5 and 25°C); 0.000000182 mM for tasiamide B (at pH 3.5 and 25°C); 0.000000693 mM for pepstatin A (at pH 3.5 and 25°C); 0.00000329 mM for methyl (5S,8S,11S,12S,16S,19S,22R)-8-(3-amino-3-oxopropyl)-11,22-dibenzyl-12-hydroxy-7,19,21-trimethyl-16-(2-methylpropyl)-3,6,9,14,17,20-hexaoxo-1-phenyl-5-(propan-2-yl)-2-oxa-4,7,10,15,18,21-hexaazatricosan-23-oate (at pH 3.5 and 25°C); 0.000027 mM for (5S,8S,11S,12S,16S,19S,22R)-8-(3-amino-3-oxopropyl)-11,22-dibenzyl-12-hydroxy-7,19,21-trimethyl-16-(2-methylpropyl)-3,6,9,14,17,20-hexaoxo-1-phenyl-5-(propan-2-yl)-2-oxa-4,7,10,15,18,21-hexaazatricosan-23-oic acid (at pH 3.5 and 25°C); 0.000102 mM for methyl (5S,8S,11S,12S,16S,19S)-8-(3-amino-3-oxopropyl)-11-benzyl-12-hydroxy-7,19-dimethyl-16-(2-methylpropyl)-3,6,9,14,17-pentaoxo-1-phenyl-5-(propan-2-yl)-2-oxa-4,7,10,15,18-pentaazaicosan-20-oate (at pH 3.5 and 25°C); 0.000108 mM for (5S,8S,11S,12S,16S,19S)-8-(3-amino-3-oxopropyl)-11-benzyl-12-hydroxy-7,19-dimethyl-16-(2-methylpropyl)-3,6,9,14,17-pentaoxo-1-phenyl-5-(propan-2-yl)-2-oxa-4,7,10,15,18-pentaazaicosan-20-oic acid (at pH 3.5 and 25°C); 0.000131 mM for (6S,9S,12S,13S,17S,20S,23R)-9-(3-amino-3-oxopropyl)-12,23-dibenzyl-13-hydroxy-2,2,8,20,22-pentamethyl-17-(2-methylpropyl)-4,7,10,15,18,21-hexaoxo-6-(propan-2-yl)-3-oxa-5,8,11,16,19,22-hexaazatetracosan-24-oic acid (at pH 3.5 and 25°C); 0.00019 mM for methyl (6S,9S,12S,13S,17S,20S,23R)-9-(3-amino-3-oxopropyl)-12,23-dibenzyl-13-hydroxy-2,2,8,20,22-pentamethyl-17-(2-methylpropyl)-4,7,10,15,18,21-hexaoxo-6-(propan-2-yl)-3-oxa-5,8,11,16,19,22-hexaazatetracosan-24-oate (at pH 3.5 and 25°C); 0.000196 mM for methyl (5S,8S,11S,12S,16S)-8-(3-amino-3-oxopropyl)-11-benzyl-12-hydroxy-7-methyl-16-(2-methylpropyl)-3,6,9,14-tetraoxo-1-phenyl-5-(propan-2-yl)-2-oxa-4,7,10,15-tetraazaheptadecan-17-oate (at pH 3.5 and 25°C); 0.000407 mM for methyl (6S,9S,12S,13S,17S,20S)-9-(3-amino-3-oxopropyl)-12-benzyl-13-hydroxy-2,2,8,20-tetramethyl-17-(2-methylpropyl)-4,7,10,15,18-pentaoxo-6-(propan-2-yl)-3-oxa-5,8,11,16,19-pentaazahenicosan-21-oate (at pH 3.5 and 25°C); 0.000903 mM for (6S,9S,12S,13S,17S,20S)-9-(3-amino-3-oxopropyl)-12-benzyl-13-hydroxy-2,2,8,20-tetramethyl-17-(2-methylpropyl)-4,7,10,15,18-pentaoxo-6-(propan-2-yl)-3-oxa-5,8,11,16,19-pentaazahenicosan-21-oic acid (at pH 3.5 and 25°C); 0.005 mM for (6S,9S,12S,13S,17S)-9-(3-amino-3-oxopropyl)-12-benzyl-13-hydroxy-2,2,8-trimethyl-17-(2-methylpropyl)-4,7,10,15-tetraoxo-6-(propan-2-yl)-3-oxa-5,8,11,16-tetraazaoctadecan-18-oic acid (IC50 above 0.005 mM, at pH 3.5 and 25°C); 0.006384 mM for (5S,8S,11S,12S,16S)-8-(3-amino-3-oxopropyl)-11-benzyl-12-hydroxy-7-methyl-16-(2-methylpropyl)-3,6,9,14-tetraoxo-1-phenyl-5-(propan-2-yl)-2-oxa-4,7,10,15-tetraazaheptadecan-17-oic acid (at pH 3.5 and 25°C); 0.01 mM for 4-([N-[(benzyloxy)carbonyl]-L-valyl-N2-methyl-L-glutaminyl]amino)-2,4,5-trideoxy-5-phenyl-L-threo-pentonic acid (IC50 above 0.01 mM, at pH 3.5 and 25°C); 0.01 mM for methyl (6S,9S,12S,13S,17S)-9-(3-amino-3-oxopropyl)-12-benzyl-13-hydroxy-2,2,8-trimethyl-17-(2-methylpropyl)-4,7,10,15-tetraoxo-6-(propan-2-yl)-3-oxa-5,8,11,16-tetraazaoctadecan-18-oate (IC50 above 0.01 mM, at pH 3.5 and 25°C)
Names used: Cath D

Low, J.D.; Bartberger, M.D.; Chen, K.; Cheng, Y.; Fielden, M.R.; Gore, V.; Hickman, D.; Liu, Q.; Allen Sickmier, E.; Vargas, H.M.; Werner, J.; White, R.D.; Whittington, D.A.; Wood, S.; Minatti, A.E. Development of 2-aminooxazoline 3-azaxanthene beta-amyloid cleaving enzyme (BACE) inhibitors with improved selectivity against cathepsin D (2017), MedChemComm, 8, 1196-1206 .
Organisms: Homo sapiens
Inhibitors (-): (4'S)-3-(2-fluoropyridin-4-yl)-7-[5-(prop-1-yn-1-yl)pyridin-3-yl]-5'H-spiro[[1]benzopyrano[2,3-c]pyridine-5,4'-[1,3]oxazol]-2'-amine; (4'S)-3-(3,6-dihydro-2H-pyran-4-yl)-7-[5-(prop-1-yn-1-yl)pyridin-3-yl]-5'H-spiro[[1]benzopyrano[2,3-c]pyridine-5,4'-[1,3]oxazol]-2'-amine; (4'S)-3-(3,6-dihydro-2H-pyran-4-yl)-7-[5-[(3-methyloxetan-3-yl)ethynyl]pyridin-3-yl]-5'H-spiro[[1]benzopyrano[2,3-c]pyridine-5,4'-[1,3]oxazol]-2'-amine; (4'S)-3-(5,6-dihydro-2H-pyran-3-yl)-1-fluoro-7-(2-fluoropyridin-3-yl)-5'H-spiro[[1]benzopyrano[2,3-c]pyridine-5,4'-[1,3]oxazol]-2'-amine; (4'S)-3-(5,6-dihydro-2H-pyran-3-yl)-7-[5-(prop-1-yn-1-yl)pyridin-3-yl]-5'H-spiro[[1]benzopyrano[2,3-c]pyridine-5,4'-[1,3]oxazol]-2'-amine; (4'S)-3-chloro-7-(5-fluoropyridin-3-yl)-5'H-spiro[[1]benzopyrano[2,3-c]pyridine-5,4'-[1,3]oxazol]-2'-amine; (4'S)-3-chloro-7-[5-(prop-1-yn-1-yl)pyridin-3-yl]-5'H-spiro[[1]benzopyrano[2,3-c]pyridine-5,4'-[1,3]oxazol]-2'-amine; (4'S)-3-methoxy-5'H-spiro[[1]benzopyrano[2,3-c]pyridine-5,4'-[1,3]oxazole]-2',7-diamine; (4'S)-7-(2-fluoropyridin-3-yl)-3-(2-fluoropyridin-4-yl)-5'H-spiro[[1]benzopyrano[2,3-c]pyridine-5,4'-[1,3]oxazol]-2'-amine; (4'S)-7-[5-(cyclopropylethynyl)pyridin-3-yl]-3-(3,6-dihydro-2H-pyran-4-yl)-5'H-spiro[[1]benzopyrano[2,3-c]pyridine-5,4'-[1,3]oxazol]-2'-amine; 3-[5-[(4'S)-2'-amino-3-(3,6-dihydro-2H-pyran-4-yl)-5'H-spiro[[1]benzopyrano[2,3-c]pyridine-5,4'-[1,3]oxazol]-7-yl]pyridin-3-yl]prop-2-yn-1-ol; N-[(4'S)-2'-amino-3-(3,6-dihydro-2H-pyran-4-yl)-5'H-spiro[[1]benzopyrano[2,3-c]pyridine-5,4'-[1,3]oxazol]-7-yl]-5-chloropyridine-2-carboxamide; N-[(4'S)-2'-amino-3-(5,6-dihydro-2H-pyran-3-yl)-5'H-spiro[[1]benzopyrano[2,3-c]pyridine-5,4'-[1,3]oxazol]-7-yl]-5-chloropyridine-2-carboxamide; N-[(4'S)-2'-amino-3-chloro-5'H-spiro[[1]benzopyrano[2,3-c]pyridine-5,4'-[1,3]oxazol]-7-yl]-5-chloropyridine-2-carboxamide; N-[(4'S)-2'-amino-3-cyclopropyl-5'H-spiro[[1]benzopyrano[2,3-c]pyridine-5,4'-[1,3]oxazol]-7-yl]-5-chloropyridine-2-carboxamide; N-[(4'S)-2'-amino-3-methoxy-5'H-spiro[[1]benzopyrano[2,3-c]pyridine-5,4'-[1,3]oxazol]-7-yl]-5-chloropyridine-2-carboxamide; N-[(4'S)-2'-amino-3-methyl-5'H-spiro[[1]benzopyrano[2,3-c]pyridine-5,4'-[1,3]oxazol]-7-yl]-5-chloropyridine-2-carboxamide
IC50: 0.00009 mM for (4'S)-3-(5,6-dihydro-2H-pyran-3-yl)-1-fluoro-7-(2-fluoropyridin-3-yl)-5'H-spiro[[1]benzopyrano[2,3-c]pyridine-5,4'-[1,3]oxazol]-2'-amine (pH and temperature not specified in the publication); 0.00066 mM for (4'S)-7-(2-fluoropyridin-3-yl)-3-(2-fluoropyridin-4-yl)-5'H-spiro[[1]benzopyrano[2,3-c]pyridine-5,4'-[1,3]oxazol]-2'-amine (pH and temperature not specified in the publication); 0.0027 mM for (4'S)-3-(5,6-dihydro-2H-pyran-3-yl)-7-[5-(prop-1-yn-1-yl)pyridin-3-yl]-5'H-spiro[[1]benzopyrano[2,3-c]pyridine-5,4'-[1,3]oxazol]-2'-amine (pH and temperature not specified in the publication); 0.0036 mM for (4'S)-7-[5-(cyclopropylethynyl)pyridin-3-yl]-3-(3,6-dihydro-2H-pyran-4-yl)-5'H-spiro[[1]benzopyrano[2,3-c]pyridine-5,4'-[1,3]oxazol]-2'-amine (pH and temperature not specified in the publication); 0.0044 mM for 3-[5-[(4'S)-2'-amino-3-(3,6-dihydro-2H-pyran-4-yl)-5'H-spiro[[1]benzopyrano[2,3-c]pyridine-5,4'-[1,3]oxazol]-7-yl]pyridin-3-yl]prop-2-yn-1-ol (pH and temperature not specified in the publication); 0.0045 mM for (4'S)-3-(2-fluoropyridin-4-yl)-7-[5-(prop-1-yn-1-yl)pyridin-3-yl]-5'H-spiro[[1]benzopyrano[2,3-c]pyridine-5,4'-[1,3]oxazol]-2'-amine (pH and temperature not specified in the publication); 0.0059 mM for (4'S)-3-(3,6-dihydro-2H-pyran-4-yl)-7-[5-(prop-1-yn-1-yl)pyridin-3-yl]-5'H-spiro[[1]benzopyrano[2,3-c]pyridine-5,4'-[1,3]oxazol]-2'-amine (pH and temperature not specified in the publication); 0.012 mM for (4'S)-3-(3,6-dihydro-2H-pyran-4-yl)-7-[5-[(3-methyloxetan-3-yl)ethynyl]pyridin-3-yl]-5'H-spiro[[1]benzopyrano[2,3-c]pyridine-5,4'-[1,3]oxazol]-2'-amine (pH and temperature not specified in the publication); 0.015 mM for (4'S)-7-(2-fluoropyridin-3-yl)-3-(2-fluoropyridin-4-yl)-5'H-spiro[[1]benzopyrano[2,3-c]pyridine-5,4'-[1,3]oxazol]-2'-amine (pH and temperature not specified in the publication); 0.072 mM for (4'S)-3-chloro-7-[5-(prop-1-yn-1-yl)pyridin-3-yl]-5'H-spiro[[1]benzopyrano[2,3-c]pyridine-5,4'-[1,3]oxazol]-2'-amine (pH and temperature not specified in the publication); 0.13 mM for (4'S)-3-chloro-7-(5-fluoropyridin-3-yl)-5'H-spiro[[1]benzopyrano[2,3-c]pyridine-5,4'-[1,3]oxazol]-2'-amine (pH and temperature not specified in the publication); 0.31 mM for N-[(4'S)-2'-amino-3-cyclopropyl-5'H-spiro[[1]benzopyrano[2,3-c]pyridine-5,4'-[1,3]oxazol]-7-yl]-5-chloropyridine-2-carboxamide (pH and temperature not specified in the publication); 0.48 mM for N-[(4'S)-2'-amino-3-(5,6-dihydro-2H-pyran-3-yl)-5'H-spiro[[1]benzopyrano[2,3-c]pyridine-5,4'-[1,3]oxazol]-7-yl]-5-chloropyridine-2-carboxamide (pH and temperature not specified in the publication); 0.64 mM for N-[(4'S)-2'-amino-3-methyl-5'H-spiro[[1]benzopyrano[2,3-c]pyridine-5,4'-[1,3]oxazol]-7-yl]-5-chloropyridine-2-carboxamide (pH and temperature not specified in the publication); 1 mM for N-[(4'S)-2'-amino-3-(3,6-dihydro-2H-pyran-4-yl)-5'H-spiro[[1]benzopyrano[2,3-c]pyridine-5,4'-[1,3]oxazol]-7-yl]-5-chloropyridine-2-carboxamide (pH and temperature not specified in the publication); 1.1 mM for N-[(4'S)-2'-amino-3-chloro-5'H-spiro[[1]benzopyrano[2,3-c]pyridine-5,4'-[1,3]oxazol]-7-yl]-5-chloropyridine-2-carboxamide (pH and temperature not specified in the publication); 1.2 mM for N-[(4'S)-2'-amino-3-methoxy-5'H-spiro[[1]benzopyrano[2,3-c]pyridine-5,4'-[1,3]oxazol]-7-yl]-5-chloropyridine-2-carboxamide (pH and temperature not specified in the publication)
Names used: CatD